C1b-C1y:*-O2x:C1c+O1a-C1y+O1a; O1a-O2x:*-C1y:C1b-C1x
KEGG reaction class RC00133 (atom-type changes at the reaction centre, the different atoms and the matched atoms)

Substrate-product pairs
  D-Xylose / Xylitol
  L-Arabinose / L-Arabitol

Reactions
  Xylitol + Oxygen <=> D-Xylose + Hydrogen peroxide (R07152)
  Xylitol + NAD+ <=> D-Xylose + NADH + H+ (R09477)
  Xylitol + NADP+ <=> D-Xylose + NADPH + H+ (R01431)
  L-Arabitol + NADP+ <=> L-Arabinose + NADPH + H+ (R01759)
  L-Arabitol + NAD+ <=> L-Arabinose + NADH + H+ (R01758)

Pathways
  Pentose and glucuronate interconversions (rn00040)
  Metabolic pathways (rn01100)

Orthologs
  aldehyde reductase [EC:1.1.1.21] (K00011)
  alditol oxidase [EC:1.1.3.41] (K00594)
  D-xylose reductase [EC:1.1.1.307] (K17743)
  L-arabinose reductase [EC:1.1.1.-] (K25881)
